Pathway figure: Schematic diagram showing that FGFRL1 modulates chemoresistance of SCLC through regulation of the ENO1‐PI3K/Akt signalling pathway by binding ENO1 in SCLC cells
Paper: FGFRL1 affects chemoresistance of small‐cell lung cancer by modulating the PI3K/Akt pathway via ENO1. Rui Chen, et al. J Cell Mol Med. 2020 Feb;24(3):2123-2134. PMC7011138, F7
Text mining of the figure suggests these Homo sapiens genes: FGFRL1, ENO1, PIK3CA, PIK3CG, PIK3R3, PIK3R4, PIK3CB, PIK3CD, PIK3R5, PIK3R6, AKT2, AKT3, AKT1
